NO3− regulates auxin activity, and consequently controls the NO3− assimilation pathway and transport
Signalling Overlaps between Nitrate and Auxin in Regulation of The Root System Architecture: Insights from the Arabidopsis thaliana. Muhammad Asim, et al. Int J Mol Sci. 2020 Apr;21(8):2880. PMC7215989, F1

NO3− regulates auxin activity, and consequently controls the NO3− assimilation pathway and transport. The model represents the root morphology subjected to four different nitrate conditions. (A) The deficient (zero) NO3− stimulates auxin translocation from shoot to roots. (B) This mechanism is utilized under low NO3− conditions, either NRT1.1 transport auxin from shoot to root, causing LRs emergence, or reduced the auxin storage in primordia and new lateral root tip, and subsequently inhibits LRs emergence and elongation. Thus considered as the principal regulator for the auxin biosynthesis in the root promotes lateral root growth. (C) Under the high nitrate NO3− condition; NRT1.1 induces the expression of AFB3, and the AFB3-dependent auxin signalling, regulates root growth. The AFB3-NAC4-OBP4 signalling network expressed their protein in the root pericycle of the cell. The NAC4 and OBP4 part of the pathway is probably regulated by AUX/IAA protein IAA14. The black dotted arrow indicates the effect of AFB3 on the IAA accumulation, promotes lateral root initiation under high nitrate condition. (D) Under the excessive supply of NO3−; NRT1.1 stimulates the ANR1-dependent signalling pathways that modulate lateral root elongation. The black dotted arrow indicates the effect of NRT1.1 on the IAA accumulation and expression of ANR1 in the LRs primordial, and lateral root development. The question mark represents the unconfirmed effect of NRT1.1 nitrate transport activity on the expression of ANR1 [].

Automatic matches of the figure's words to Homo sapiens gene names (unchecked): CBL
